MCSP Nanoparticles Induce Pyroptosis and Activate cGAS-STING in Cervical Cancer
Leveraging the crosstalk between cGAS-STING and pyroptosis by nanomedicine to enhance antitumor immunity. Yumin Wang, et al. J Nanobiotechnology. 2026;24(NA). PMC13227771, F16

MCSP Nanoparticles Induce Pyroptosis and Activate cGAS-STING in Cervical Cancer. Manganese-doped calcium sulfide nanoparticles (MCSP) release H₂S and Ca²⁺ in the TME. H₂S disrupts mitochondrial function, inhibiting ATP production and causing calcium overload, which activates caspase-3/GSDME -mediated pyroptosis. Pyroptotic release of mtDNA, combined with Mn²⁺, strongly activates the cGAS-STING pathway in DCs, promoting their maturation and initiating potent innate immunity
